Text mining of the figure suggests these Homo sapiens genes: SRC, IQGAP1, SHB, CDC42, HDAC7
Text mining of the figure suggests these Mus musculus genes: Src, Iqgap1, Shb, Cdc42, Hdac7, Ce2

Caption: The VEGFR-2 homodimer (blue) and its phosphorylated residues known to facilitate signaling are shown. Proteins that bind to VEGFR-2 are depicted (green) along with their downstream targets (purple). Phosphorylation of VEGFR-2 Tyr1054 and Tyr1059 residues are required for maximal receptor activation. Binding of TsAd to phosphorylated residue Tyr951 enhances endothelial cell migration and vascular permeability through Src activation. Phosphorylation of residue Tyr1175 recruits PLCγ, which activates PKC to activate endothelial cell proliferation and migration through PKD or the MAPK pathways. Tyr1175 is also a docking site for Shb, which activates endothelial cell migration or endothelial cell survival through the PI3K and AKT/PKB pathway. Phosphorylation of Tyr1214 subsequently activates cdc42 and p38 MAPK to induce endothelial cell migration. Finally, phosphorylation of VEGFR-2 also activates FAK and paxillin and IQGAP to stimulate endothelial cell motility. Abbreviations: VEGFR-2 (vascular endothelial growth factor receptor-2); TsAd (T-cell specific adaptor); Tyr (tyrosine); FAK (focal adhesion kinase), IQGAP1 (IQ motif containing GTPase activating protein 1); PLCγ (phospholipase C gamma); Shb (Src homology 2 and β cells); PKC (protein kinase C); MEK (mitogen-activated protein kinase/extracellular signal-regulated kinase kinase); MAPK (mitogen-activated protein kinase); PKD (protein kinase D); HDAC7 (histone deacetylase 7); PI3K (phophatidylinositol 3′-kinase); PKB (protein kinase B); eNOS (endothelial nitric oxide synthase)
Paper: Signal Transduction in Vasculogenesis and Developmental Angiogenesis. Sunita Patel-Hett, et al. Int J Dev Biol. ;55(0):353-363. PMC4075038, F3
Pathway figure: Signal Transduction in Vasculogenesis and Developmental Angiogenesis
